ARHGEF10L (Rho guanine nucleotide exchange factor (GEF) 10-like)
Signalling relations curated in SPIKE. Organism: Homo sapiens.

Member of: ARHGEFs (family)
Interacts with: DRAP1 (Y2H) [PMID 16169070, 17145710]; NR4A1 (Y2H) [PMID 16169070, 17145710]; ANXA9 (Y2H) [PMID 16169070, 17145710]; SCN2A (Y2H) [PMID 16169070, 17145710]